Automatic matches of the figure's words to Homo sapiens gene names (unchecked): CALR, DLAT, DLD, PDHA1, PDHA2, PDHB, PDHX, TH, ARHGEF12, GAD1, ABAT, ALDH5A1

Caption: Metabolic interrelationships in SSADH Deficiency. Shown are the GABA catabolic pathway, GABA shunt, fatty acid metabolism, and the Krebs cycle. Abbreviations: 4-GBA, 4-guanidinobutyric acid; L-Arg, L-arginine; L-His, L-histidine; Gln, L-glutamine; L-Gly, L-glycine; Guac, guanidinoacetic acid; GABA, 4-aminobutyric acid; GHB, γ-hydroxybutyric acid; SSA, succinic semialdehyde; D-2-HG, D-2-hydroxyglutaric acid; α-KG, α-ketoglutaric acid (or 2-oxoglutaric acid); 4,5-DHHA, 4,5 dihydroxyhexanoic acid. Enzyme abbreviations: GAD, glutamic acid decarboxylase; GABA-T, GABA-transaminase (also aminobutyrate aminotransferase); AKR, aldo-keto reductase; SSADH, succinic semialdehyde dehydrogenase (the site of the block in patients with SSADHD, indicated by the cross-hatched box); TH, D-2-hydroxyglutarate transhydrogenase; PDH, pyruvate dehydrogenase complex; LCFA, MCFA and SCFA, representing long-chain, medium-chain and short-chain fatty acids, respectively. The reaction normally catalyzing the conversion of L-glycine and L-arginine to guanidinoacetic acid is catalyzed by arginine:glycine amidinotransferase, the first step of creatine and creatinine formation. When elevated, GABA is postulated to interfere with this reaction, replacing L-glycine with GABA to yield 4-GBA. Potential interference of β-oxidation by SSA or GHB is shown by T-bars. The site of entry of amino acids shown to be dysregulated in the current study (aspartic acid, glutamine, serine, lysine, methionine, valine, isoleucine) into the Kreb cycle is also shown, as well as their relative alterations compared to control tissues (upward arrows, elevated; downward arrows, decreased). Directional arrows (upward) also show elevations for GABA-related intermediates as well as guanidinoacetic acid. A question mark next to the latter indicates a paradoxical finding in view of the elevation of 4-GBA
Paper: Post-mortem tissue analyses in a patient with succinic semialdehyde dehydrogenase deficiency (SSADHD). I. Metabolomic outcomes. Trevor Kirby, et al. Metab Brain Dis. ;35(4):601-614. PMC7180121, F1
Pathway figure: Metabolic interrelationships in SSADH Deficiency
